MNXR179215: ampicillin efflux transport

Reaction: PMF (MNXM01) [side 1] + ampicillin (MNXM152246) [side 2] = PMF (MNXM01) [side 2] + ampicillin (MNXM152246) [side 1]
Mass and charge balanced. Transport between compartments.
Compounds:
- PMF (MNXM01; mnx:PMF), H, charge 1, SMILES [H+]
- ampicillin (MNXM152246; chebi:28971), C16H19N3O4S, charge 0, SMILES CC1(C)S[C@@H]2[C@H](NC(=O)[C@H](N)C3=CC=CC=C3)C(=O)N2[C@H]1C(=O)O

The same reaction in each source database:
- ModelSEED rxn30455 (ampicillin efflux transport; AMPCLNt): H+ [outside] + Ampicillin [inside] = H+ [inside] + Ampicillin [outside]
